enabled by uspl1 Drer
Organism: Danio rerio
Type: Gene Ontology causal activity model
Gene products: uspl1

Activities:
1. activity of uspl1 [mutant phenotype: PMID 22878415]
   part of: protein localization to Cajal body [PMID 22878415]